EC 6.3.4.17: formate-dihydrofolate ligase (BRENDA)
Reaction: ATP + formate + dihydrofolate = ADP + phosphate + 10-formyldihydrofolate
Class: Ligases > Forming carbon-nitrogen bonds > Other carbon-nitrogen ligases
Synonyms: Formyltransferase, dihydrofolate, Dihydrofolate formyltransferase, Formyl dihydrofolate synthase

Protein:
- Homo sapiens, Lacticaseibacillus casei [Drake 1990]

Substrates and products:
- ATP + formate + dihydrofolate -> ADP + phosphate + 10-formyldihydrofolate; Homo sapiens, Lacticaseibacillus casei [Drake 1990]

Metals and ions:
- K+ (enhances activity); Homo sapiens, Lacticaseibacillus casei [Drake 1990]
- Mg2+ (required); Homo sapiens, Lacticaseibacillus casei [Drake 1990]

KM:
- 0.097 mM for dihydrofolate; Homo sapiens [Drake 1990]
- 0.911 mM for dihydrofolate; Lacticaseibacillus casei [Drake 1990]

Localisation:
- cytosol; Homo sapiens [Drake 1990]

Source tissue:
- MCF-7 cell (MCF-7); Homo sapiens [Drake 1990]

pH optimum:
- 8.5; Homo sapiens, Lacticaseibacillus casei [Drake 1990]

Thermal stability:
- 100 °C (60 s, denaturation); Homo sapiens, Lacticaseibacillus casei [Drake 1990]

Stability:
- Perchloric acid, 5%, denatures; Homo sapiens, Lacticaseibacillus casei [Drake 1990]

References:
[Drake 1990] Drake, J.C.; Baram, J.; Allegra, C.J. Isolation and characterization of a novel dihydrofolate formylating enzyme from human MCF-7 breast cancer cells (1990), Biochem. Pharmacol., 39, 615-618.